Automatic matches of the figure's words to Homo sapiens gene names (unchecked): TLR5, TLR2, TLR1, CD14, MYD88, IRAK2, TRAF6

Caption: miRNA-146a targets involved in the MyD88-dependent signalling pathway
Paper: MiRNA-146a—A Key Player in Immunity and Diseases. Irina Gilyazova, et al. Int J Mol Sci. 2023 Aug;24(16). PMC10454149, F1
Pathway figure: MiRNA-146a—A Key Player in Immunity and Diseases
